Pathway figure: Top networks altered by chronic exposure to 0.1μM cadmium in HepG2 cells were organ morphology, cell cycle, and cancer (left), and developmental disorder, renal and urological diseases and cancer (right)
Paper: Gene expression and pathway analysis of human hepatocellular carcinoma cells treated with cadmium. Laura Cartularo, et al. Toxicol Appl Pharmacol. ;288(3):399-408. PMC4605876, F3
Automatic matches of the figure's words to Homo sapiens gene names (unchecked): FGF4, GNS, RORA

Caption: Top networks altered by chronic exposure to 0.1μM cadmium in HepG2 cells were organ morphology, cell cycle, and cancer (left), and developmental disorder, renal and urological diseases and cancer (right). Red – upregulation; green – downregulation
